Pathway: protoheme biosynthesis
Organism: Nitrobacter hamburgensis (strain DSM 10229 / NCIMB 13809 / X14)

Class: Porphyrin-containing compound metabolism

Sub-pathway: protoheme from protoporphyrin-IX
Step 1 of 1: Ferrochelatase, gene hemH (Nham_3415), UniProt Q1QI02, EC 4.98.1.1
  heme b + 2 H(+) = protoporphyrin IX + Fe(2+) [RHEA:22584]
  Location: Cytoplasm
  Evidence for the pathway: by sequence model
